Organism: Arabidopsis thaliana
Source: ATRM (Arabidopsis Transcriptional Regulatory Map)

Activated targets (1):
- TTG2 (AT2G37260), WRKY family transcription factor family protein: PMID 17766401

Regulon: MYB90 regulon
Regulator gene: AT1G66390, myb domain protein 90
